Curated chemical-gene interactions, Comparative Toxicogenomics Database
Organism: Poeciliopsis lucida

The compound analog results in increased expression of protein:
- CYP1A1 (PMID 11979591)

Compound: Phenanthrenes (MeSH D010616)
